Reaction: nitrite + 4-chlorocatechol + NAD(+) = NADH + 1-chloro-3-nitrobenzene + O2
Mass and charge balanced.

The same reaction in each source database:
- MetaCyc: 1-chloro-3-nitrobenzene + dioxygen + NADH => 4-chlorocatechol + nitrite + NAD+
- Rhea: 1-chloro-3-nitrobenzene + NADH + O2 = 4-chlorocatechol + nitrite + NAD(+)
- ModelSEED: NADH + O2 + H+ + 1-Chloro-3-nitrobenzene = NAD + Nitrite + 4-Chlorocatechol

Names: nitroarene dioxygenase
EC numbers: 1.14.12.23 (nitroarene dioxygenase)
Source identifiers: MetaCyc RXN-16795, Rhea 57804, ModelSEED rxn40522
MetaNetX MNXR120383
